Reaction: D-maltose + amylopectin(n-2) = amylopectin(n) + H2O
Not balanced or not checked.
Compounds:
- D-maltose (MNXM1106000; chebi:17306), C12H22O11, charge 0, SMILES OC[C@H]1O[C@H](O[C@H]2[C@H](O)[C@@H](O)C(O)O[C@@H]2CO)[C@H](O)[C@@H](O)[C@@H]1O
- amylopectin(n-2) (MNXM16028; seedM:cpd16141)
- amylopectin(n) (MNXM8294; seedM:cpd16137)
- H2O (WATER; mnx:WATER), H2O, charge 0, SMILES [H]O[H]

The same reaction in each source database:
- ModelSEED: H2O + amylopectin(n) = Maltose + amylopectin(n-2)

Names: rbs_151

Source identifiers: ModelSEED rxn11057
MetaNetX MNXR136450
